A schematic model showing regulation of proinflammatory response by 25HC-integrin-FAK signaling network
Integrin activation by the lipid molecule 25-hydroxycholesterol induces a proinflammatory response. Swechha M. Pokharel, et al. Nat Commun. 2019;10:1482. PMC6443809, F8

A schematic model showing regulation of proinflammatory response by 25HC-integrin-FAK signaling network. Nod2 activation and virus (RSV and IAV) infection triggers expression of C25H, which results in production of 25HC. Extracellular 25HC activates integrin-FAK-NFκB signaling. Thus, 25HC links PRR (Nod2) pathway with integrin-FAK-NFκB signaling to confer optimal proinflammatory response following Nod2 activation and virus infection. INTG, integrin; FAK, focal adhesion kinase

Text mining of the figure suggests these Homo sapiens genes: IL6, RELA, NFKB2, PTK2, TNF, RELB, NOD2, NFKB1, REL
